Pathway figure: Carotenoids in Drug Discovery and Medicine: Pathways and Molecular Targets Implicated in Human Diseases
Paper: Carotenoids in Drug Discovery and Medicine: Pathways and Molecular Targets Implicated in Human Diseases. Damilohun Samuel Metibemu, et al. Molecules. 2022 Sep;27(18):6005. PMC9503763, F2

Caption: The carotenoid biosynthetic pathway in plants. PSY: phytoene synthase; PDS: phytoene desaturase; Z-ISO: ζ-carotene isomerase; ZDS: ζ-carotene desaturase; CRTISO: carotene isomerase; LCYE: lycopene ε-cyclase; LCYB: lycopene β-cyclase; CYC-B: chromoplast-specific lycopene β-cyclase; BCH: β-carotene hydroxylase; ZEP: Zeaxanthin epoxide; VDE: violaxanthin epoxide; NSY: neoxanthin synthase; CYP97A3: cytochrome P450-type β-hydroxylase; and CYP97C1: cytochrome P450-type ε-hydroxylase.
